SynGO synapse annotation of Rps27
Organism: Mus musculus
Type: Gene Ontology causal activity model
Rationale: Table S1 row 555. Experimental description: Human and mouse cortical tissue
Gene products: Rps27

Annotated activities:
1. activity of Rps27 [cell fractionation, mass spectrometry: PMID 23071613]
   occurs in: synapse (part of cerebral cortex) [PMID 23071613]